# Albumin chromated Cr 51 serum (USAN)
KEGG drug D02791
Also called: Chromalbin (TN)

Efficacy
* Radioactive agent

Classification
* Anatomical Therapeutic Chemical (ATC) classification > V VARIOUS > V09 DIAGNOSTIC RADIOPHARMACEUTICALS > V09G CARDIOVASCULAR SYSTEM > V09GX Other cardiovascular system diagnostic radiopharmaceuticals > V09GX03 Chromium (51Cr) chromate labelled cells

Comment
* ATC code: V09GX03

Cross-references
* PubChem: 17396949
